Pathway figure: Interaction network showing miRNAs and their predicted and validated targets
Paper: Up-regulation of tumor necrosis factor-α pathway survival genes and of the receptor TNFR2 in gastric cancer. Ana Flávia Teixeira Rossi, et al. World J Gastrointest Oncol. 2019 Apr 15;11(4):281-294. PMC6475670, F4
Candidate Homo sapiens genes, from OCR of the figure and alias matching: TNF, CASP3, NFKB2, NFKB1, TRAF2, TRADD, CASP8

Caption: Interaction network showing miRNAs and their predicted and validated targets. The protein interaction network (light gray lines) shows the interaction between proteins (ellipses) encoded by tumor necrosis factor-α pathway genes. Green triangles and solid gray lines represent miRNAs and validated target genes, respectively; red triangles and dotted gray lines represent predicted relationship between miRNA and target genes, respectively. TNF: Tumor necrosis factor.
